Cabp7, Cdk5 mouse PMID:38327785
GO-CAM causal activity model. Organism: Mus musculus.

Activities:
1. activity of Cabp7 [direct assay: PMID 38327785]
   occurs in: muscle cell [PMID 38327785]
2. activity of Cabp7 [mutant phenotype: PMID 38327785]
   is causally upstream of or within neuromuscular junction development [mutant phenotype: PMID 38327785]
3. activity of Cabp7 [mutant phenotype: PMID 38327785]
   is causally upstream of or within muscle tissue development [mutant phenotype: PMID 38327785]
4. activity of Cabp7 [mutant phenotype: PMID 38327785]
   is causally upstream of or within muscle contraction [mutant phenotype: PMID 38327785]
5. activity of Cdk5 [genetic interaction: PMID 38327785]
   is causally upstream of or within neuromuscular junction development [genetic interaction: PMID 38327785]
6. activity of Cdk5 [genetic interaction: PMID 38327785]
   is causally upstream of or within muscle contraction [genetic interaction: PMID 38327785]
7. activity of Cdk5 [genetic interaction: PMID 38327785]
   is causally upstream of or within muscle tissue development [genetic interaction: PMID 38327785]
8. activity of Cabp7 [mutant phenotype: PMID 38327785]
   is causally upstream of or within step 9 (gene expression) [mutant phenotype: PMID 38327785]
9. gene expression
   occurs in: muscle cell [PMID 38327785]
Other statements:
- Cabp7
- molecular_function
- muscle contraction
- muscle tissue development
- neuromuscular junction development

Gene products: Cabp7, Cdk5